MNXR206153: reaction in the MetaNetX namespace

Reaction: Norverapamil Glucuronide [side 1] + H(+) [side 1] + ADP [side 1] + phosphate [side 1] = Norverapamil Glucuronide [side 2] + ATP [side 1] + H2O [side 1]
Mass and charge balanced. Transport between compartments.
Compounds:
- Norverapamil Glucuronide (MNXM1560689; vmhM:nverp_glc), C32H43N2O10, charge -1, SMILES COC1=C(OC)C=C(CCN(CCCC(C#N)(C2=CC(OC)=C(OC)C=C2)C(C)C)[C@@H]2O[C@H](C(=O)[O-])[C@@H](O)[C@H](O)[C@H]2O)C=C1
- H(+) (MNXM1; mnx:PROTON), H, charge 1, SMILES [H+]
- ADP (MNXM40333; chebi:456216), C10H12N5O10P2, charge -3, SMILES NC1=NC=NC2=C1N=CN2[C@@H]1O[C@H](COP(=O)([O-])OP(=O)([O-])[O-])[C@@H](O)[C@H]1O
- phosphate (MNXM9; chebi:43474), HO4P, charge -2, SMILES [H]OP(=O)([O-])[O-]
- ATP (MNXM3; chebi:30616), C10H12N5O13P3, charge -4, SMILES NC1=NC=NC2=C1N=CN2[C@@H]1O[C@H](COP(=O)([O-])OP(=O)([O-])OP(=O)([O-])[O-])[C@@H](O)[C@H]1O
- H2O (WATER; mnx:WATER), H2O, charge 0, SMILES [H]O[H]

The same reaction in each source database:
- VMH NVERP_GLCabc: Water [cytosol] + ATP [cytosol] + Norverapamil Glucuronide [extracellular] => h [cytosol] + ADP [cytosol] + hydrogenphosphate [cytosol] + Norverapamil Glucuronide [cytosol]
